One subsystem of Curated model of A. baumannii ATCC 19606 (BioModels MODEL2406250008), a genome-scale metabolic model of Acinetobacter baumannii ATCC 19606 = CIP 70.34 = JCM 6841: 7 reactions and 7 genes.

reaction | equation | compartment | EC | gene rule | PMID
UDP-glucose:NAD+ 6-oxidoreductase | UDP-glucose + 2 NAD+ + H2O => UDP-glucuronate + 2 NADH + 2 H+ | cytoplasm | 1.1.1.22 | PROKKA_01041 | -
UTP:alpha-D-glucose-1-phosphate uridylyltransferase | D-Glucose 1-phosphate + UTP => UDP-glucose + Diphosphate | cytoplasm | 2.7.7.9, 2.7.7.64 | PROKKA_01042 | -
UDPglucose:D-glucose-6-phosphate 1-alpha-D-glucosyltransferase | UDP-glucose + alpha-D-Glucose 6-phosphate <=> UDP + alpha,alpha'-Trehalose 6-phosphate | cytoplasm | 2.4.1.15 | PROKKA_00392 | -
Trehalose-6-phosphate phosphohydrolase | alpha,alpha'-Trehalose 6-phosphate + H2O => alpha,alpha-Trehalose + Orthophosphate | cytoplasm | 3.1.3.12 | PROKKA_00391 | -
trehalose-6-phosphate hydrolase | alpha,alpha'-Trehalose 6-phosphate => alpha-D-Glucose + alpha-D-Glucose 6-phosphate | cytoplasm | 3.2.1.93 | - | -
alpha-D-Glucose 1-phosphate 1,6-phosphomutase | alpha-D-Glucose 6-phosphate <=> D-Glucose 1-phosphate | cytoplasm | 5.4.2.2, 5.4.2.5 | PROKKA_00114 or PROKKA_01038 | -
alpha-D-Glucose 6-phosphate ketol-isomerase | alpha-D-Glucose 6-phosphate <=> beta-D-Fructose 6-phosphate | cytoplasm | 5.3.1.9 | PROKKA_01040 | -

Genes: PROKKA_01041, PROKKA_01042, PROKKA_00114, PROKKA_01038, PROKKA_00392, PROKKA_01040, PROKKA_00391

Subsystem: Starch and sucrose metabolism